MNXR156171: phosphoethanolamine Lipid A periplasm transport via vector periplasm to extracellular

Reaction: Phosphoethanolamine KDO 2 lipid A (MNXM1092951) = Periplasmic lipid A binding protein (MNXM148424) + Phosphoethanolamine KDO(2)-lipid (A) (MNXM731245)
Not balanced or not checked.

The same reaction in each source database:
- BiGG ENLIPAt1ex (phosphoethanolamine Lipid A periplasm transport via vector periplasm to extracellular): Phosphoethanolamine KDO 2  lipid  A  C112H202N3O42P3 = Phosphoethanolamine KDO(2)-lipid (A) + Periplasmic lipid A binding protein
